# archaeal flagellar protein FlaG
KEGG ortholog K07330
Symbol: flaG

Functional classification
KEGG Orthology (KO) > Brite Hierarchies > Protein families: signaling and cellular processes > Secretion system
KEGG Orthology (KO) > Brite Hierarchies > Protein families: signaling and cellular processes > Bacterial motility proteins
Secretion system > Type II secretion system > Archaeal flagellar protein
Bacterial motility proteins > Flagellar system > Archaeal flagellar assembly proteins

Cross-references
COG: COG3354
